Organism: Mus musculus
Source: miRTarBase
Content: experimentally tested microRNA to target interactions; genes are those of the organism named

Weak evidence from HITS-CLIP聽, PMID 24038734 (2):
Ago2, Hhip

microRNA: hsa-miR-4716-3p
